EC 1.8.1.9: thioredoxin-disulfide reductase (BRENDA) (part 19 of 22)

Stability:
- 4% activity remaining without EDTA; Bos taurus [Watabe 1999]
- FAD increases thermostability; Aeropyrum pernix [Jeon 2002]
- tightly bound FAD is not replaced during heat treatment or guanidinium hydrochloride; Homo sapiens [Oblong 1993]

Storage:
- -20°C, several months; Rattus norvegicus [Larsson 1973]

Oxidation stability:
- the enzyme strongly resists inactivation by 50 mM H2O2; Mus musculus [Snider 2010]
- the reduced enzyme is very labile to O2, decrease of selenium content and activity after exposure to air, protection by NADPH, NADP+ and tris-(2-carboxyethyl)phosphine; Homo sapiens [Gorlatov 1999]

Crystal structure:
- 2.35 A resolution structure; Thermoplasma acidophilum [Hernandez 2008]
- crystal structures of thioredoxin reductase in complex with NADP+ in the oxidized and sodium dithionite-reduced form of the enzyme at 1.7 A and 1.45 A resolution, respectively; Helicobacter pylori [Gustafsson 2007]
- crystals of hTrxR1 are grown at 25°C by the hanging-drop technique. Crystal structure of hTrxR1 (Sec->Cys) in complex with FAD and NADP+ at a resolution of 2.8 A; Homo sapiens [Fritz-Wolf 2007]
- hanging drop diffusion method at 20°C, X-ray crystal structure of DmTR at 2.4 A resolution in which the enzyme was truncated to remove the C-terminal tripeptide sequence Cys-Cys-Ser; Drosophila melanogaster [Eckenroth 2007a]
- hanging drop vapor diffusion method, using 0.1 M MES buffer, pH 6.5, 10% (w/v) PEG 20000, at 18°C; Saccharomyces cerevisiae [Zhang 2009]
- hanging drop vapor diffusion method, using 0.1 M MES buffer, pH 6.5, 10% PEG 20000, at 18°C; Saccharomyces cerevisiae [Zhang 2009]
- hanging drop vapor diffusion method, using 22% (w/v) PEG 3350, 0.1 M HEPES pH 7.2, 0.2 M NaNO3, 5 mM dithiothreitol, or beta-mercaptoethanol; Schistosoma mansoni [Angelucci 2008]
- hanging drop vapor diffusion method, using 24% (w/v) PEG 400, 2% Jeffamine M-600, and 0.1 M citrate buffer pH 3.5; Hordeum vulgare [Kirkensgaard 2009]
- hanging-drop vapour diffusion in the presence of PEG 3000 as precipitant after treatment with hydrogen peroxide; Saccharomyces cerevisiae [Oliveira 2005]
- in complex with FAD, NADPH and/or (N-acetyl-4-aminothiophenolato)(2,2':6',2''-terpyridine)platinum(II) chloride, sitting drop vapor diffusion method, using 5 mM MgSO4, 5% (w/v) PEG 3350, 50 mM MES pH 6.0 and 20% (w/v) 1,6-hexanediol; Homo sapiens [Lo 2009]
- in the presence of 10 mM NADP+, hanging drop vapor diffusion method, using 15% polyethylene glycol 3350, 12% ethylene glycol, and 0.1 M HEPES, pH 7.5; Rattus norvegicus [Cheng 2009]
- microbatch-under-oil and hanging-drop vapour-diffusion; Saccharolobus solfataricus [Ruggiero 2005]
- modeling of the structure of the NtrC dimer, extensive interactions between the Ntr domains and the Trx domains may stabilize the dimeric structure. A long linker region between the Ntr domain and Trx domain allows flexibility for the position of the Trx domain in the dimer; Arabidopsis thaliana [Toivola 2013]
- molecular modelling of the complex with thioredoxin; Hordeum vulgare subsp. vulgare [Kirkensgaard 2014]
- sitting drop vapor diffusion method at 4°C; Bacillus cereus [Shoor 2021]
- sitting drop vapour diffusion method in the presence of 35% PEG 4000, 0.2 M ammonium acetate and citric acid buffer pH 5.1 at 25°C; Deinococcus radiodurans [Obiero 2006]
- TGR alone or in complex with NADH and GSSG, sitting drop vapor diffusion method, using 0.1 M HEPES, pH 7.4, 20% PEG 3350, 0.2 M KI and 5 mM beta-mercaptoethanol or 0.2 M magnesium formate, 20% PEG 6000, 0.1 M Hepes, pH 7.0-7.5 and 5 mM beta-mercaptoethanol (TGR with reduced and ordered C-terminus); Schistosoma mansoni [Angelucci 2010]
- wild type and mutant enzymes with or without NADP+, using 12-15% (w/v) polyethylene glycol 2000 monomethyl ether, 0.1 M (NH4)2SO4, and 50 mM sodium acetate (pH 4.6); Saccharolobus solfataricus [Ruggiero 2009]
- wild type enzyme in complex with NADP+ and mutant enzyme C147A, using 12-15% (w/v) poly-ethylene glycol 2000 monomethyl ether, 0.1 M (NH4)2SO4 and 50 mM sodium acetate (pH 4.6); Saccharolobus solfataricus [Ruggiero 2009]

Cloning:
- amino acid and DNA sequence analysis; Bos taurus [Watabe 1999]
- expressed in Escherichia coli; Mycobacterium tuberculosis, Saccharolobus solfataricus, Caenorhabditis elegans, Thermus thermophilus, Homo sapiens, Rattus norvegicus, Synechocystis sp., Mus musculus, Thermosynechococcus vestitus, Schistosoma mansoni [Akif 2005, Ruggiero 2005, Lacey 2006, Kato 2005, Urig 2006, Johansson 2006, Walters 2005, Biterova 2005, Sueoka 2009, Angelucci 2010, Lo 2009]
- expressed in Escherichia coli BL21 (pLysS) cells; Medicago truncatula [Alkhalfioui 2006]
- expressed in Escherichia coli BL21 pLysS cells; Hordeum vulgare [Wulff 2011]
- expressed in Escherichia coli BL21(DE3) cells; Mus musculus, Homo sapiens, Schistosoma mansoni, Saccharomyces cerevisiae, Acidithiobacillus ferrooxidans, Rattus norvegicus, Entamoeba histolytica, Solanum lycopersicum [Turanov 2006, Angelucci 2008, Zhang 2009, Wang 2009, Rengby 2009, Cheng 2009, Turanov 2010a, Turanov 2010b, Arias 2012, Dai 2011]
- expressed in Escherichia coli BL21(DE3) or ER2566 cells; Homo sapiens [Rackham 2011]
- expressed in Escherichia coli BL21(DE3)pLysS cells; Chlorella vulgaris [Machida 2009]
- expressed in Escherichia coli ER2566 cells; Mus musculus, Drosophila melanogaster [Eckenroth 2006, Lacey 2008]
- expressed in Escherichia coli Rosetta (DE3) cells; Hordeum vulgare [Kirkensgaard 2009]
- expressed in Escherichia coli strain DH5alpha; Saccharomyces cerevisiae [Oliveira 2005]
- expressed in Escherichia coli strain NovaBlue; Deinococcus radiodurans [Obiero 2006]
- expressed in Escherichia coli strains W3110 and K1380; Neisseria gonorrhoeae [Potter 2009]
- expressed in Escherichia coli XL1-Blue cells; Oryza sativa [Perez-Ruiz 2009a]
- expression in Escherichia coli; Aeropyrum pernix, Anopheles gambiae, Saccharolobus solfataricus, Drosophila melanogaster, Entamoeba histolytica, Methanosarcina acetivorans [Jeon 2002, Bauer 2003a, Ruocco 2004, Eckenroth 2007a, Arias 2007, Leitsch 2007, McCarver 2014]
- expression in Escherichia coli as a His-tagged protein; Triticum aestivum [Serrato 2002]
- expression in Escherichia coli BL21; Bacillus cereus, Staphylococcus aureus [Shoor 2021, Liao 2017]
- expression in Escherichia coli Rosetta(DE3); Pyrococcus furiosus, Pyrococcus horikoshii [Kashima 2003]
- expression in Escherichia coli with an amino-terminal hexa-His-tag for purification; Brevibacillus choshinensis [Tanaka 2004]
- expression of cytosolic and mitochondrial isoform as His-tagged enzymes in Escherichia coli; Drosophila melanogaster [Missirlis 2002]
- expression of hemagglutinin-tagged TrxRh1 in transfected Trichomonas vaginalis cells reveales that its N-terminal extension is necessary to import the protein into the organelles; Trichomonas vaginalis [Mentel 2008]
- expression of His-tagged or Strep-tagged wild-type and mutants in Escherichia coli, DNA sequence analysis; Plasmodium falciparum [Krnajski 2000]
- expression of NTRC enzyme tagged at the C-terminus with nine copies of the myc epitope (9รmyc), six histidine residues (6รHis), a 3C protease cleavage site (3C), and two copies of the protein A IgG-binding domain; Arabidopsis thaliana [Gonzalez 2019]
- expression of wild-type and mutants in Escherichia coli; Plasmodium falciparum [Gilberger 1997]
- expression of wild-type as His-tagged protein and mutant C53S in Escherichia coli, DNA sequence analysis; Triticum aestivum [Serrato 2002]
- expression of wild-type fusion protein and truncated mutant; Mycobacterium leprae [Wang 1998]
- gene ypdA, recombinant expression of His-tagged enzyme in Escherichia coli strain BL21; Staphylococcus aureus [Mikheyeva 2019]
- HEK-293 cells overexpressing TrxR2 are more resistant to impairment of complex III bypassing function of TrxR2; Homo sapiens [Nalvarte 2004]
- nucleotide sequence analysis and comparison; Mus musculus [Sun 2001]
- overexpression of antisense mutant in Escherichia coli, expression of wild-type in COS-7 cells, amino acid sequence analysis; Rattus norvegicus [Zhong 2000]
- overexpression of wild-type and mutant enzymes from plasmids; Escherichia coli [Prongay 1989, Russel 1985, Reynolds 2000]
- overproduction of thioredoxin reductase in Lactobacillus plantarum WCFS1 improves the tolerance of the strain towards an oxidative stress produced by hydrogen peroxide or diamide; Lactiplantibacillus plantarum [Serrano 2007]
- recombinant protein carrying an amino terminal His6-tag is produced in Escherichia coli; Hordeum vulgare [Shahpiri 2008]
- recombinant protein carrying an aminoterminal His6-tag is produced in Escherichia coli; Hordeum vulgare [Shahpiri 2008]
- strong overexpression in Escherichia coli, DNA sequence analysis; Arabidopsis thaliana [Jacquot 1994]
- subunit complex of enzyme via C135 with thioredoxin C32, mutant complex S135-S32, expression from plasmid; Escherichia coli [Wang 1996, Wang 1998]
- the full-length Sec489Cys mutant as well as the truncated mTR3 missing the C-terminal CUG tripeptide sequence is expressed as a TR-intein-chitin binding domain fusion protein in Escherichia coli; Mus musculus [Eckenroth 2007b]
- the internal conservative sequence of TrxR1 is cloned into the pMD18-T vector; Apis cerana cerana [Yang 2010a]
- truncated form of thioredoxin reductase (missing the C-terminal eight amino acids-TRtrunc), is produced by amplifying the coding region; Mus musculus [Flemer 2008]
- trxB gene, cloning of active site mutants, expression from plasmids; Escherichia coli [Gleason 1990]
- trxB gene, DNA sequence analysis; Escherichia coli [Russel 1985]
- wild-type and C-terminal variants; Drosophila melanogaster [Eckenroth 2007b]

Purification:
- 2',5'-ADP Sepharose column chromatography and phenylarsine oxide Sepharose column chromatography; Rattus norvegicus [Rengby 2009]
- 2',5'-ADP Sepharose column chromatography and phenylarsine oxide-Sepharose column chroamtography; Rattus norvegicus [Cheng 2009]
- 2',5'-ADP Sepharose column chromatography, PAO Sepharose column chromatography, and Superdex 200 gel filtration; Homo sapiens [Rackham 2011]
- 2',5'-ADP-agarose affinity chromatography and Superose size exclusion chromatography; Mus musculus [Gray 2007]
- affinity chromatography; Mus musculus [Biterova 2005]
- ammonium sulfate precipitation and Sephadex G-200 gel filtration; Plasmodium berghei [Kapoor 2011]
- ammonium sulfate precipitation, 2'5'-ADP Sepharose 4B affinity column chromatography, and Sephadex G-100 gel filtration; Deinococcus radiophilus [Seo 2010]
- ammonium sulfate precipitation, DEAE-Sephacel gel filtration, 2',5'-ADP-Sepharose 4B affinity chromatography, and omega-aminohexyl-Sepharose 4B column chromatography; Rattus norvegicus [Rigobello 2010]
- cation-exchange cromatography; Saccharolobus solfataricus [Ruggiero 2005]
- chitin resin column chromatography and DEAE anion exchange column chromatography; Mus musculus [Eckenroth 2006]
- chitin-agarose column gel filtration and S200 column size-exclusion chromatography; Caenorhabditis elegans [Lacey 2006]
- DE52 column chromatography; Rattus norvegicus [Cassidy 2006]
- DEAE column column chromatography, 2',5'-ADP Sepharose 4B column chromatography, phenyl Sepharose column chromatography, and Ni-NTA agarose column chromatography; Drosophila melanogaster, Mus musculus [Lacey 2008]
- DEAE-Sepharose column chromatography, hydroxyapatite column chromatography, phenyl-Sepharose column chromatography, and Q-Sepharose column chromatography; Thermotoga maritima [Yang 2010b]
- DEAE-Toyopearl column chromatography and Diol-150 gel filtration; Emiliania huxleyi [Araie 2008]
- HeLa cells, partially; Homo sapiens [Lik-Shing Tsang 1981]
- heparin affinity depends on the selenium content, binding can be induced by reduction of the enzyme with NADPH or tris-(2-carboxyethyl)phosphine; Homo sapiens [Gorlatov 1999]
- HisBind HiTrap metal-affinity column chromatography, 2',5'-ADP-Sepharose column chromatography, and CNBr-activated Sepharose column chromatography; Mus musculus, Homo sapiens, Rattus norvegicus [Turanov 2010b]
- HisTrap HP affinity column chromatography, gel filtration; Hordeum vulgare [Kirkensgaard 2009]
- mitochondrial isoform; Bos taurus [Watabe 1999]
- Ni Sepharose 6 Fast Flow column chromatography; Thermosynechococcus vestitus [Sueoka 2009]
- Ni-NTA affinity column chromatography; Acidithiobacillus ferrooxidans [Wang 2009]
- Ni-NTA affinity column chromatography, gel filtration; Saccharomyces cerevisiae [Zhang 2009]
- Ni-NTA column chromatography; Saccharomyces cerevisiae, Oryza sativa [Zhang 2009, Perez-Ruiz 2009a]
- Ni-NTA His Bind resin column chromatography; Saccharomyces cerevisiae [Greetham 2009]
- Ni-NTA resin affinity chromatography; Homo sapiens [Urig 2006]
- Ni-Sepharose column chromatography; Homo sapiens [Turanov 2010a]
- Ni2+ affinity column chromatography; Chlorella vulgaris, Homo sapiens [Machida 2009, Lo 2009]
- Ni2+ affinity column chromatography and Superose 6 gel filtration; Hordeum vulgare [Wulff 2011]
- Ni2+-affinity column chromatography; Solanum lycopersicum [Dai 2011]
- Ni2+-chelating Sepharose column chromatography and Superdex 75 column gel filtration; Medicago truncatula [Alkhalfioui 2006]
- nickel-affinity chromatography; Saccharomyces cerevisiae [Oliveira 2005]
- partial; Daucus carota [Johnson 1987]
- POROS MC50 metal-chelation column chromatography; Deinococcus radiodurans [Obiero 2006]
- purification from liver; Meleagris gallopavo [Temel 2017]
- Q-Sepharose column chromatography; Synechocystis sp. [Walters 2005]
- recombinant enzyme with an amino-terminal hexa-His-tag, extrasequence does not affect enzymatic activity, one-step Ni-NTA affinity column chromatography; Brevibacillus choshinensis [Tanaka 2004]
- recombinant enzyme-thioredoxin subunit complex C135-C32 and mutant S135-S32; Escherichia coli [Wang 1996]
- recombinant from Escherichia coli; Arabidopsis thaliana [Jacquot 1994]
- recombinant His-tagged enzyme from Escherichia coli strain BL21; Staphylococcus aureus [Mikheyeva 2019]
- recombinant His-tagged wild-type and mutant enzymes from Escherichia coli; Plasmodium falciparum [Krnajski 2000]
- recombinant wild-type and mutants from Escherichia coli; Plasmodium falciparum [Gilberger 1997]
- recombinant wild-type cytosolic and mitochondrial isoforms and mutants from Escherichia coli; Drosophila melanogaster [Missirlis 2002]
- recombinant wild-type fusion protein and truncated mutant; Mycobacterium leprae [Wang 1998]
- recombinant, wild-type and mutant C53S; Triticum aestivum [Serrato 2002]
- Sepharose affinity column chromatography; Homo sapiens [Turanov 2006]
- TALONTM column chromatography and Sepharose affinity column chromatography; Mus musculus [Turanov 2006]
- wild-type and mutant enzymes; Escherichia coli, Caenorhabditis elegans [Veine 1998, Eckenroth 2007b]
- wild-type from overexpressing cell line, mutants; Escherichia coli [Gleason 1990, Prongay 1989]
- wild-type from plasmid; Escherichia coli [Wang 1998]

References:
[Gleason 1990] Gleason, F.K.; Lim, C.J.; Gerami-Nejad, M.; Fuchs, J.A. Characterization of Escherichia coli thioredoxins with altered active site residues (1990), Biochemistry, 29, 3701-3709.
[Prongay 1989] Prongay, A.J.; Engelke, D.R.; Williams, C.H. Characterization of two active site mutations of thioredoxin reductase from Escherichia coli [published erratum appears in J Biol Chem 1989 Jul 15;264(20):12113] (1989), J. Biol. Chem., 264, 2656-2664.
[Russel 1985] Russel, M.; Model, P. Direct cloning of the trxB gene that encodes thioredoxin reductase (1985), J. Bacteriol., 163, 238-242.
[Johnson 1987] Johnson, T.C.; Cao, R.Q.; Kung, J.E.; Buchanan, B.B. Thioredoxin and NADP-thioredoxin reductase from cultured carrot cells (1987), Planta, 171, 321-331.
[Lik-Shing Tsang 1981] Lik-Shing Tsang, M.; Weatherbee, J.A. Thioredoxin, glutaredoxin, and thioredoxin reductase from cultured HeLa cells (1981), Proc. Natl. Acad. Sci. USA, 78, 7478-7482.
[Larsson 1973] Larsson, A. Thioredoxin reductase from rat liver (1973), Eur. J. Biochem., 35, 346-349.
[Jacquot 1994] Jacquot, J.P.; Rivera-Madrid, R.; Marinho, P.; Kollarova, M.; Le Marechal, P.; Miginiac-Maslow, M.; Meyer, Y. Arabidopsis thaliana NADPH thioredoxin reductase. cDNA characterization and expression of the recombinant protein in Escherichia coli (1994), J. Mol. Biol., 235, 1357-1363.
[Oblong 1993] Oblong, J.E.; Gasdaska, P.Y.; Sherrill, K.; Powis, G. Purification of human thioredoxin reductase: properties and characterization by absorption and circular dichroism spectroscopy (1993), Biochemistry, 32, 7271-7277.
[Wang 1996] Wang, P.F.; Veine, D.M.; Ahn, S.H.; Williams, C.H., Jr. A stable mixed disulfide between thioredoxin reductase and its substrate, thioredoxin: preparation and characterization (1996), Biochemistry, 35, 4812-4819.
[Serrato 2002] Serrato, A.J.; Perez-Ruiz, J.M.; Cejudo, F.J. Cloning of thioredoxin h reductase and characterization of the thioredoxin reductase-thioredoxin h system from wheat (2002), Biochem. J., 367, 491-497.
[Krnajski 2000] Krnajski, Z.; Gilberger, T.W.; Walter, R.D.; Muller, S. Intersubunit interactions in Plasmodium falciparum thioredoxin reductase (2000), J. Biol. Chem., 275, 40874-40878.
[Zhong 2000] Zhong, L.; Holmgren, A. Essential role of selenium in the catalytic activities of mammalian thioredoxin reductase revealed by characterization of recombinant enzymes with selenocysteine mutations (2000), J. Biol. Chem., 275, 18121-18128.
[Gilberger 1997] Gilberger, T.W.; Walter, R.D.; Muller, S. Identification and characterization of the functional amino acids at the active site of the large thioredoxin reductase from Plasmodium falciparum (1997), J. Biol. Chem., 272, 29584-29589.
[Sun 2001] Sun, Q.A.; Zappacosta, F.; Factor, V.M.; Wirth, P.J.; Hatfield, D.L.; Gladyshev, V.N. Heterogeneity within animal thioredoxin reductases. Evidence for alternative first exon splicing (2001), J. Biol. Chem., 276, 3106-3114.
[Veine 1998] Veine, D.M.; Mulrooney, S.B.; Wang, P.F.; Williams, C.H., Jr. Formation and properties of mixed disulfides between thioredoxin reductase from Escherichia coli and thioredoxin: evidence that cysteine-138 functions to initiate dithiol-disulfide interchange and to accept the reducing equivalent from reduced flavin (1998), Protein Sci., 7, 1441-1450.
[Missirlis 2002] Missirlis, F.; Ulschmid, J.K.; Hirosawa-Takamori, M.; Gronke, S.; Schafer, U.; Becker, K.; Phillips, J.P.; Jackle, H. Mitochondrial and cytoplasmic thioredoxin reductase variants encoded by a single Drosophila gene are both essential for viability (2002), J. Biol. Chem., 277, 11521-11526.
[Reynolds 2000] Reynolds, C.M.; Poole, L.B. Attachment of the N-terminal domain of Salmonella typhimurium AhpF to Escherichia coli thioredoxin reductase confers AhpC reductase activity but does not affect thioredoxin reductase activity (2000), Biochemistry, 39, 8859-8869.
[Watabe 1999] Watabe, S.; Makino, Y.; Ogawa, K.; Hiroi, T.; Yamamoto, Y.; Takahashi, S.Y. Mitochondrial thioredoxin reductase in bovine adrenal cortex its purification, properties, nucleotide/amino acid sequences, and identification of selenocysteine (1999), Eur. J. Biochem., 264, 74-84.
[Wang 1998] Wang, P.F.; Marcinkeviciene, J.; Williams, C.H., Jr.; Blanchard, J.S. Thioredoxin Reductase-Thioredoxin Fusion Enzyme from Mycobacterium leprae: Comparison with the Separately Expressed Thioredoxin Reductase (1998), Biochemistry, 37, 16378-16389.
[Gorlatov 1999] Gorlatov, S.N.; Stadtman, T.C. Human selenium-dependent thioredoxin reductase from HeLa cells: properties of forms with differing heparin affinities (1999), Arch. Biochem. Biophys., 369, 133-142.
[Jeon 2002] Jeon, S.J.; Ishikawa, K. Identification and characterization of thioredoxin and thioredoxin reductase from Aeropyrum pernix K1 (2002), Eur. J. Biochem., 269, 5423-5430.
[Bauer 2003a] Bauer, H.; Gromer, S.; Urbani, A.; Schnölzer, M.; Schirmer, R.H.; Müller, H.M. Thioredoxin reductase from the malaria mosquito Anopheles gambiae (2003), Eur. J. Biochem., 270, 4272-4281.
[Nalvarte 2004] Nalvarte, I.; Damdimopoulos, A.E.; Spyrou, G. Human mitochondrial thioredoxin reductase reduces cytochrome c and confers resistance to complex III inhibition (2004), Free Radic. Biol. Med., 36, 1270-1278.
[Tanaka 2004] Tanaka, R.; Kosugi, K.; Mizukami, M.; Ishibashi, M.; Tokunaga, H.; Tokunaga, M. Expression and purification of thioredoxin (TrxA) and thioredoxin reductase (TrxB) from Brevibacillus choshinensis (2004), Protein Expr. Purif., 37, 385-391.
[Akif 2005] Akif, M.; Suhre, K.; Verma, C.; Mande, S.C. Conformational flexibility of Mycobacterium tuberculosis thioredoxin reductase: crystal structure and normal-mode analysis (2005), Acta Crystallogr. Sect. D, D61, 1603-1611.
[Oliveira 2005] Oliveira, M.A.; Discola, K.F.; Alves, S.V.; Barbosa, J.A.; Medrano, F.J.; Netto, L.E.; Guimaraes, B.G. Crystallization and preliminary X-ray diffraction analysis of NADPH-dependent thioredoxin reductase I from Saccharomyces cerevisiae (2005), Acta Crystallogr. Sect. F, 61, 387-390.
[Ruggiero 2005] Ruggiero, A.; Ruocco, M.R.; Grimaldi, P.; Arcari, P.; Masullo, M.; Zagari, A.; Vitagliano, L. Crystallization and preliminary X-ray crystallographic analysis of Sulfolobus solfataricus thioredoxin reductase (2005), Acta Crystallogr. Sect. F, 61, 906-909.
[Obiero 2006] Obiero, J.; Bonderoff, S.A.; Goertzen, M.M.; Sanders, D.A. Expression, purification, crystallization and preliminary X-ray crystallographic studies of Deinococcus radiodurans thioredoxin reductase (2006), Acta Crystallogr. Sect. F, 62, 757-760.
[Lacey 2006] Lacey, B.M.; Hondal, R.J. Characterization of mitochondrial thioredoxin reductase from C. elegans (2006), Biochem. Biophys. Res. Commun., 346, 629-636.
[Eckenroth 2006] Eckenroth, B.; Harris, K.; Turanov, A.A.; Gladyshev, V.N.; Raines, R.T.; Hondal, R.J. Semisynthesis and characterization of mammalian thioredoxin reductase (2006), Biochemistry, 45, 5158-5170.
[Cassidy 2006] Cassidy, P.B.; Edes, K.; Nelson, C.C.; Parsawar, K.; Fitzpatrick, F.A.; Moos, P.J. Thioredoxin reductase is required for the inactivation of tumor suppressor p53 and for apoptosis induced by endogenous electrophiles (2006), Carcinogenesis, 27, 2538-2549.
[Kato 2005] Kato, M.; Yamamoto, H.; Okamura, T.A.; Maoka, N.; Masui, R.; Kuramitsu, S.; Ueyama, N. Inhibition of Thermus thermophilus HB8 thioredoxin activity by platinum(II) (2005), Dalton Trans., 2005, 1023-1026.
[Urig 2006] Urig, S.; Lieske, J.; Fritz-Wolf, K.; Irmler, A.; Becker, K. Truncated mutants of human thioredoxin reductase 1 do not exhibit glutathione reductase activity (2006), FEBS Lett., 580, 3595-3600.
[Johansson 2006] Johansson, L.; Arscott, L.D.; Ballou, D.P.; Williams, C.H.; Arner, E.S. Studies of an active site mutant of the selenoprotein thioredoxin reductase: the Ser-Cys-Cys-Ser motif of the insect orthologue is not sufficient to replace the Cys-Sec dyad in the mammalian enzyme (2006), Free Radic. Biol. Med., 41, 649-656.
[Walters 2005] Walters, E.M.; Garcia-Serres, R.; Jameson, G.N.; Glauser, D.A.; Bourquin, F.; Manieri, W.; Schuermann, P.; Johnson, M.K.; Huynh, B.H. Spectroscopic characterization of site-specific [Fe(4)S(4)] cluster chemistry in ferredoxin:thioredoxin reductase: implications for the catalytic mechanism (2005), J. Am. Chem. Soc., 127, 9612-9624.
[Turanov 2006] Turanov, A.A.; Su, D.; Gladyshev, V.N. Characterization of alternative cytosolic forms and cellular targets of mouse mitochondrial thioredoxin reductase (2006), J. Biol. Chem., 281, 22953-22963.
[Gray 2007] Gray, J.P.; Heck, D.E.; Mishin, V.; Smith, P.J.; Hong, J.Y.; Thiruchelvam, M.; Cory-Slechta, D.A.; Laskin, D.L.; Laskin, J.D. Paraquat increases cyanide-insensitive respiration in murine lung epithelial cells by activating an NAD(P)H: paraquat oxidoreductase: Identification of the enzyme as thioredoxin reductase (2007), J. Biol. Chem., 282, 7939-7949.
[Alkhalfioui 2006] Alkhalfioui, F.; Renard, M.; Montrichard, F. Unique properties of NADP-thioredoxin reductase C in legumes (2006), J. Exp. Bot., 58, 969-978.
[Biterova 2005] Biterova, E.I.; Turanov, A.A.; Gladyshev, V.N.; Barycki, J.J. Crystal structures of oxidized and reduced mitochondrial thioredoxin reductase provide molecular details of the reaction mechanism (2005), Proc. Natl. Acad. Sci. USA, 102, 15018-15023.
[Ruocco 2004] Ruocco, M.R.; Ruggiero, A.; Masullo, L.; Arcari, P.; Masullo, M. A 35 kDa NAD(P)H oxidase previously isolated from the archaeon Sulfolobus solfataricus is instead a thioredoxin reductase. (2004), Biochimie, 86, 883-892.
[Gustafsson 2007] Gustafsson, T.N.; Sandalova, T.; Lu, J.; Holmgren, A.; Schneider, G. High-resolution structures of oxidized and reduced thioredoxin reductase from Helicobacter pylori (2007), Acta Crystallogr. Sect. D, 63, 833-843.
[Eckenroth 2007a] Eckenroth, B.E.; Rould, M.A.; Hondal, R.J.; Everse, S.J. Structural and biochemical studies reveal differences in the catalytic mechanisms of mammalian and Drosophila melanogaster thioredoxin reductases (2007), Biochemistry, 46, 4694-4705.
[Eckenroth 2007b] Eckenroth, B.E.; Lacey, B.M.; Lothrop, A.P.; Harris, K.M.; Hondal, R.J. Investigation of the C-terminal redox center of high-Mr thioredoxin reductase by protein engineering and semisynthesis (2007), Biochemistry, 46, 9472-9483.
[Hernandez 2008] Hernandez, H.H.; Jaquez, O.A.; Hamill, M.J.; Elliott, S.J.; Drennan, C.L. Thioredoxin Reductase from Thermoplasma acidophilum: A New Twist on Redox Regulation (2008), Biochemistry, 47, 9728-9737.
[Mentel 2008] Mentel, M.; Zimorski, V.; Haferkamp, P.; Martin, W.; Henze, K. Protein import into hydrogenosomes of Trichomonas vaginalis involves both N-terminal and internal targeting signals - a case study of thioredoxin reductases (2008), Eukaryot. Cell, 7, 1750-1757.
[Arias 2007] Arias, D.G.; Gutierrez, C.E.; Iglesias, A.A.; Guerrero, S.A. Thioredoxin-linked metabolism in Entamoeba histolytica (2007), Free Radic. Biol. Med., 42, 1496-1505.
[Fritz-Wolf 2007] Fritz-Wolf, K.; Urig, S.; Becker, K. The structure of human thioredoxin reductase 1 provides insights into C-terminal rearrangements during catalysis (2007), J. Mol. Biol., 370, 116-127.
[Flemer 2008] Flemer, S.; Lacey, B.M.; Hondal, R.J. Synthesis of peptide substrates for mammalian thioredoxin reductase (2008), J. Pept. Sci., 14, 637-647.
[Serrano 2007] Serrano, L.M.; Molenaar, D.; Wels, M.; Teusink, B.; Bron, P.A.; de Vos, W.M.; Smid, E.J. Thioredoxin reductase is a key factor in the oxidative stress response of Lactobacillus plantarum WCFS1 (2007), Microb. Cell Fact., 6, 29.
[Shahpiri 2008] Shahpiri, A.; Svensson, B.; Finnie, C. The NADPH-dependent thioredoxin reductase/thioredoxin system in germinating barley seeds: gene expression, protein profiles, and interactions between isoforms of thioredoxin h and thioredoxin reductase (2008), Plant Physiol., 146, 789-799.
[Leitsch 2007] Leitsch, D.; Kolarich, D.; Wilson, I.B.; Altmann, F.; Duchene, M. Nitroimidazole action in Entamoeba histolytica: a central role for thioredoxin reductase (2007), PLoS Biol., 5, e211.
[Angelucci 2008] Angelucci, F.; Miele, A.E.; Boumis, G.; Dimastrogiovanni, D.; Brunori, M.; Bellelli, A. Glutathione reductase and thioredoxin reductase at the crossroad: the structure of Schistosoma mansoni thioredoxin glutathione reductase (2008), Proteins, 72, 936-945.
[Kirkensgaard 2009] Kirkensgaard, K.G.; Haegglund, P.; Finnie, C.; Svensson, B.; Henriksen, A. Structure of Hordeum vulgare NADPH-dependent thioredoxin reductase 2. Unwinding the reaction mechanism (2009), Acta Crystallogr. Sect. D, 65, 932-941.
[Sueoka 2009] Sueoka, K.; Yamazaki, T.; Hiyama, T.; Nakamoto, H. The NADPH thioredoxin reductase C functions as an electron donor to 2-Cys peroxiredoxin in a thermophilic cyanobacterium Thermosynechococcus elongatus BP-1 (2009), Biochem. Biophys. Res. Commun., 380, 520-524.
[Lacey 2008] Lacey, B.M.; Eckenroth, B.E.; Flemer, S.; Hondal, R.J. Selenium in thioredoxin reductase: a mechanistic perspective (2008), Biochemistry, 47, 12810-12821.
[Zhang 2009] Zhang, Z.; Bao, R.; Zhang, Y.; Yu, J.; Zhou, C.Z.; Chen, Y. Crystal structure of Saccharomyces cerevisiae cytoplasmic thioredoxin reductase Trr1 reveals the structural basis for species-specific recognition of thioredoxin (2009), Biochim. Biophys. Acta, 1794, 124-128.
[Ruggiero 2009] Ruggiero, A.; Masullo, M.; Ruocco, M.R.; Grimaldi, P.; Lanzotti, M.A.; Arcari, P.; Zagari, A.; Vitagliano, L. Structure and stability of a thioredoxin reductase from Sulfolobus solfataricus: a thermostable protein with two functions (2009), Biochim. Biophys. Acta, 1794, 554-562.
[Wang 2009] Wang, Y.; Zhang, X.; Liu, Q.; Ai, C.; Mo, H.; Zeng, J. Expression, purification and molecular structure modeling of thioredoxin (Trx) and thioredoxin reductase (TrxR) from Acidithiobacillus ferrooxidans (2009), Curr. Microbiol., 59, 35-41.
[Perez-Ruiz 2009a] Perez-Ruiz, J.M.; Cejudo, F.J. A proposed reaction mechanism for rice NADPH thioredoxin reductase C, an enzyme with protein disulfide reductase activity (2009), FEBS Lett., 583, 1399-1402.
[Rengby 2009] Rengby, O.; Cheng, Q.; Vahter, M.; Joernvall, H.; Arner, E.S. Highly active dimeric and low-activity tetrameric forms of selenium-containing rat thioredoxin reductase 1 (2009), Free Radic. Biol. Med., 46, 893-904.
[Araie 2008] Araie, H.; Suzuki, I.; Shiraiwa, Y. Identification and characterization of a selenoprotein, thioredoxin reductase, in a unicellular marine haptophyte alga, Emiliania huxleyi (2008), J. Biol. Chem., 283, 35329-35336.
[Cheng 2009] Cheng, Q.; Sandalova, T.; Lindqvist, Y.; Arner, E.S. Crystal structure and catalysis of the selenoprotein thioredoxin reductase 1 (2009), J. Biol. Chem., 284, 3998-4008.
[Potter 2009] Potter, A.J.; Kidd, S.P.; Edwards, J.L.; Falsetta, M.L.; Apicella, M.A.; Jennings, M.P.; McEwan, A.G. Thioredoxin reductase is essential for protection of Neisseria gonorrhoeae against killing by nitric oxide and for bacterial growth during interaction with cervical epithelial cells (2009), J. Infect. Dis., 199, 227-235.
[Greetham 2009] Greetham, D.; Grant, C.M. Antioxidant activity of the yeast mitochondrial one-Cys peroxiredoxin is dependent on thioredoxin reductase and glutathione in vivo (2009), Mol. Cell. Biol., 29, 3229-3240.
[Turanov 2010a] Turanov, A.A.; Kehr, S.; Marino, S.M.; Yoo, M.H.; Carlson, B.A.; Hatfield, D.L.; Gladyshev, V.N. Mammalian thioredoxin reductase 1: roles in redox homoeostasis and characterization of cellular targets (2010), Biochem. J., 430, 285-293.
[Machida 2009] Machida, T.; Kato, E.; Ishibashi, A.; Sato, J.; Kawasaki, S.; Niimura, Y.; Honjoh, K.; Miyamoto, T. Expression pattern of a chloroplast NADPH-dependent thioredoxin reductase in Chlorella vulgaris during hardening and its interaction with 2-Cys peroxiredoxin (2009), Biosci. Biotechnol. Biochem., 73, 695-701.
[Yang 2010a] Yang, H.; Kang, M.; Guo, X.; Xu, B. Cloning, structural features, and expression analysis of the gene encoding thioredoxin reductase 1 from Apis cerana cerana (2010), Comp. Biochem. Physiol. B, 156, 229-236.
[Angelucci 2010] Angelucci, F.; Dimastrogiovanni, D.; Boumis, G.; Brunori, M.; Miele, A.E.; Saccoccia, F.; Bellelli, A. Mapping the catalytic cycle of Schistosoma mansoni thioredoxin glutathione reductase by X-ray crystallography (2010), J. Biol. Chem., 285, 32557-32567.
[Lo 2009] Lo, Y.C.; Ko, T.P.; Su, W.C.; Su, T.L.; Wang, A.H. Terpyridine-platinum(II) complexes are effective inhibitors of mammalian topoisomerases and human thioredoxin reductase 1 (2009), J. Inorg. Biochem., 103, 1082-1092.
[Rigobello 2010] Rigobello, M.P.; Bindoli, A. Mitochondrial thioredoxin reductase purification, inhibitor studies, and role in cell signaling (2010), Methods Enzymol., 474, 109-122.
[Turanov 2010b] Turanov, A.A.; Hatfield, D.L.; Gladyshev, V.N. Characterization of protein targets of mammalian thioredoxin reductases (2010), Methods Enzymol., 474, 245-254.
[Kapoor 2011] Kapoor, G.; Banyal, H. Purification and characterization of Plasmodium berghei thioredoxin reductase (2011), Asian-australas. J. Anim. Sci., 5, 145-152.
[Snider 2010] Snider, G.; Grout, L.; Ruggles, E.L.; Hondal, R.J. Methaneseleninic acid is a substrate for truncated mammalian thioredoxin reductase: implications for the catalytic mechanism and redox signaling (2010), Biochemistry, 49, 10329-10338.
[Wulff 2011] Wulff, R.P.; Lundqvist, J.; Rutsdottir, G.; Hansson, A.; Stenbaek, A.; Elmlund, D.; Elmlund, H.; Jensen, P.E.; Hansson, M. The activity of barley NADPH-dependent thioredoxin reductase C is independent of the oligomeric state of the protein: tetrameric structure determined by cryo-electron microscopy (2011), Biochemistry, 50, 3713-3723.
[Arias 2012] Arias, D.G.; Regner, E.L.; Iglesias, A.A.; Guerrero, S.A. Entamoeba histolytica thioredoxin reductase: molecular and functional characterization of its atypical properties (2012), Biochim. Biophys. Acta, 1820, 1859-1866.
[Dai 2011] Dai, C.; Wang, M.H. Isolation and characterization of thioredoxin and NADPH-dependent thioredoxin reductase from tomato (Solanum lycopersicum) (2011), BMB Rep., 44, 692-697.
[Rackham 2011] Rackham, O.; Shearwood, A.M.; Thyer, R.; McNamara, E.; Davies, S.M.; Callus, B.A.; Miranda-Vizuete, A.; Berners-Price, S.J.; Cheng, Q.; Arner, E.S.; Filipovska, A. Substrate and inhibitor specificities differ between human cytosolic and mitochondrial thioredoxin reductases: Implications for development of specific inhibitors (2011), Free Radic. Biol. Med., 50, 689-699.
[Yang 2010b] Yang, X.; Ma, K. Characterization of a thioredoxin-thioredoxin reductase system from the hyperthermophilic bacterium Thermotoga maritima (2010), J. Bacteriol., 192, 1370-1376.
[Seo 2010] Seo, H.J.; Lee, Y.N. Characterization of Deinococcus radiophilus thioredoxin reductase active with both NADH and NADPH (2010), J. Microbiol., 48, 637-643.
[McCarver 2014] McCarver, A.C.; Lessner, D.J. Molecular characterization of the thioredoxin system from Methanosarcina acetivorans (2014), FEBS J., 281, 4598-7611.
[Toivola 2013] Toivola, J.; Nikkanen, L.; Dahlstroem, K.M.; Salminen, T.A.; Lepistoe, A.; Vignols, H.F.; Rintamaeki, E. Overexpression of chloroplast NADPH-dependent thioredoxin reductase in Arabidopsis enhances leaf growth and elucidates in vivo function of reductase and thioredoxin domains (2013), Front. Plant Sci., 4, 389 .
[Kirkensgaard 2014] Kirkensgaard, K.; Hagglund, P.; Shahpiri, A.; Finnie, C.; Henriksen, A.; Svensson, B. A novel twist on molecular interactions between thioredoxin and nicotinamide adenine dinucleotide phosphate-dependent thioredoxin reductase (2014), Proteins, 82, 607-619 .
[Temel 2017] Temel, Y.; Kufrevioglu, Ã.; Ciftci, M. Investigation of the effects of purification and characterization of turkey (Meleagris gallopavo) liver mitochondrial thioredoxin reductase enzyme and some metal ions on enzyme activity (2017), Turk. J. Chem., 41, 48-60 .
[Kashima 2003] Kashima, Y.; Ishikawa, K. A hyperthermostable novel protein-disulfide oxidoreductase is reduced by thioredoxin reductase from hyperthermophilic archaeon Pyrococcus horikoshii (2003), Arch. Biochem. Biophys., 418, 179-185 .
[Shoor 2021] Shoor, M.; Gudim, I.; Hersleth, H.P.; Hammerstad, M. Thioredoxin reductase from Bacillus cereus exhibits distinct reduction and NADPH-binding properties (2021), FEBS open bio, 11, 3019-3031 .
[Liao 2017] Liao, X.; Yang, F.; Li, H.; So, P.K.; Yao, Z.; Xia, W.; Sun, H. Targeting the thioredoxin reductase-thioredoxin system from Staphylococcus aureus by silver ions (2017), Inorg. Chem., 56, 14823-14830 .
[Gonzalez 2019] Gonzalez, M.; Delgado-Requerey, V.; Ferrandez, J.; Serna, A.; Cejudo, F.J. Insights into the function of NADPH thioredoxin reductase C (NTRC) based on identification of NTRC-interacting proteins in vivo (2019), J. Exp. Bot., 70, 5787-5798 .
[Mikheyeva 2019] Mikheyeva, I.; Thomas, J.; Kolar, S.; Corvaglia, A.; Gaia, N.; Leo, S.; Francois, P.; Liu, G.; Rawat, M.; Cheung, A. YpdA, a putative bacillithiol disulfide reductase, contributes to cellular redox homeostasis and virulence in Staphylococcus aureus (2019), Mol. Microbiol., 111, 1039-1056 .